Dnajb1 (MGI:MGI:1931874)
Organism: Mus musculus
Type: Gene Ontology causal activity model

Annotated activities:
- Dnajb1 has ATPase activator activity [GO_REF:0000008]
- Dnajb1 acts causally upstream of or within protein folding [PMID 14644449]